EC 4.4.1.17: Holocytochrome-c synthase (BRENDA) (part 2 of 2)
Reaction: Holocytochrome c = apocytochrome c + heme

Babbitt, S.E.; Hsu, J.; Mendez, D.L.; Kranz, R.G. Biosynthesis of single thioether c-type cytochromes provides insight into mechanisms intrinsic to holocytochrome c synthase (HCCS) (2017), Biochemistry, 56, 3337-3346 .
Organisms: Homo sapiens
Protein: HCCS (P53701)
Substrates and products: Apocytochrome c + heme -> Holocytochrome c; HCCS mediates heme attachment to the N-terminal cysteine in cytochrome c C-terminal variants, but up to 50% of the cytochrome c produced is modified in an oxygen-dependent manner, resulting in a mixed population of cytochrome c. Natural HCCS-mediated heme attachment to C-terminal cytochrome variants likely initiates at the C-terminal cysteine
Names used: HCCH

Babbitt, S.E.; Hsu, J.; Kranz, R.G. Molecular basis behind inability of mitochondrial holocytochrome c synthase to mature bacterial cytochromes Defining a critical role for cytochrome c alpha helix-1 (2016), J. Biol. Chem., 291, 17523-17534 .
Organisms: Homo sapiens
Protein: HCCS (P53701)
Function: physiological function (human cyts c with deletion of a single residues in helix-1, DELTA M13 cyt c, is poorly matured by human HCCS. Although an HCCS-wild-type cytochrome c complex contains two covalent links, HCCS DELTA M13 cytochrome c contains only one thioether attachment. This attachment is to the second thiol of residues C15SQC18H. The serine residue (of CSQCH) would be anchored where the first cysteine should be in DELTA M13 cytochrome c. An engineered cytochrome c with a CQCH motif in the DELTA M13 background is matured at 2-3fold higher levels)

Mendez, D.L.; Babbitt, S.E.; King, J.D.; DAlessandro, J.; Watson, M.B.; Blankenship, R.E.; Mirica, L.M.; Kranz, R.G. Engineered holocytochrome c synthases that biosynthesize new cytochromes c (2017), Proc. Natl. Acad. Sci. USA, 114, 2235-2240 .
Organisms: Homo sapiens
Protein: HCCS (P53701)
Variants: E159A (mutant displays enhanced release of cytochrome c from the active site. The mutant allows for synthesis of cytochrome c variants such as cyt c H19M (bis-Met), cyt c M81H (bis-His), cyt c M81A (His/OH?), cyt c C15S which exhibit proper folding); W118A (mutant displays enhanced release of cytochrome c from the active site. The mutant allows for synthesis of cytochrome c variants such as cyt c H19M (bis-Met), cyt c M81H (bis-His), cyt c M81A (His/OH), cyt c C15S which exhibit proper folding)
Application: synthesis (mutants E159A and W118A display enhanced release of cytochrome c from the active site. The mutant allows for synthesis of cytochrome c variants such as cyt c H19M (bis-Met), cyt c M81H (bis-His), cyt c M81A (His/OH), cyt c C15S, which exhibit proper folding)